Pathway: UDP-4-deoxy-4-formamido-beta-L-arabinose biosynthesis
Organism: Escherichia coli O157:H7 (strain EC4115 / EHEC)

Class: Nucleotide-sugar biosynthesis

Sub-pathway: UDP-4-deoxy-4-formamido-beta-L-arabinose from UDP-alpha-D-glucuronate
Step 1 of 3: Bifunctional polymyxin resistance protein ArnA, gene arnA (ECH74115_3396), UniProt B5YXP8, EC 2.1.2.13, 1.1.1.305
  UDP-alpha-D-glucuronate + NAD(+) = UDP-beta-L-threo-pentopyranos-4-ulose + CO2 + NADH [RHEA:24702]
  UDP-4-amino-4-deoxy-beta-L-arabinose + (6R)-10-formyltetrahydrofolate = UDP-4-deoxy-4-formamido-beta-L-arabinose + (6S)-5,6,7,8-tetrahydrofolate + H(+) [RHEA:24706]
  Function: Bifunctional enzyme that catalyzes the oxidative decarboxylation of UDP-glucuronic acid (UDP-GlcUA) to UDP-4-keto-arabinose (UDP-Ara4O) and the addition of a formyl group to UDP-4-amino-4-deoxy-L-arabinose (UDP-L-Ara4N) to form UDP-L-4-formamido-arabinose (UDP-L-Ara4FN). The modified arabinose is attached to lipid A and is required for resistance to polymyxin and cationic antimicrobial peptides.
  Evidence for the pathway: by sequence model
Step 2 of 3: UDP-4-amino-4-deoxy-L-arabinose--oxoglutarate aminotransferase, gene arnB (ECH74115_3394), UniProt B5YX44, EC 2.6.1.87
  UDP-4-amino-4-deoxy-beta-L-arabinose + 2-oxoglutarate = UDP-beta-L-threo-pentopyranos-4-ulose + L-glutamate [RHEA:24710]
  Cofactors: pyridoxal 5'-phosphate
  Evidence for the pathway: by sequence model
Step 3 of 3: Bifunctional polymyxin resistance protein ArnA, gene arnA (ECH74115_3396), UniProt B5YXP8, EC 2.1.2.13, 1.1.1.305
  UDP-alpha-D-glucuronate + NAD(+) = UDP-beta-L-threo-pentopyranos-4-ulose + CO2 + NADH [RHEA:24702]
  UDP-4-amino-4-deoxy-beta-L-arabinose + (6R)-10-formyltetrahydrofolate = UDP-4-deoxy-4-formamido-beta-L-arabinose + (6S)-5,6,7,8-tetrahydrofolate + H(+) [RHEA:24706]
  Function: Bifunctional enzyme that catalyzes the oxidative decarboxylation of UDP-glucuronic acid (UDP-GlcUA) to UDP-4-keto-arabinose (UDP-Ara4O) and the addition of a formyl group to UDP-4-amino-4-deoxy-L-arabinose (UDP-L-Ara4N) to form UDP-L-4-formamido-arabinose (UDP-L-Ara4FN). The modified arabinose is attached to lipid A and is required for resistance to polymyxin and cationic antimicrobial peptides.
  Evidence for the pathway: by sequence model
